a 2-hydroxy carboxylate (cpd40055) in ModelSEED biochemistry

formula C2H3O3R, charge 0; SMILES *C(=O)C(O)O

ChEBI 58896

Formed in:
- H2O + S-(2-Hydroxyacyl)glutathione <=> GSH + a 2-hydroxy carboxylate (rxn49438)
Consumed in:
- O2 + a 2-hydroxy carboxylate <=> H2O2 + H+ + a 2-oxocarboxylate (rxn56429)